sintGEM: genome-scale metabolic model of Sungouiella intermedia
This file was generated using the exportModel function in RAVEN Toolbox 2 and OutputSBML in libSBML

The model has 3993 reactions, 2759 metabolites and 1072 genes. Metabolites by compartment: cytoplasm 924, mitochondrion 312, extracellular 267, endoplasmic reticulum membrane 238, lipid particle 145, mitochondrial membrane 145, endoplasmic reticulum 132, peroxisome 124, cell envelope 121, vacuolar membrane 86, nucleus 80, Golgi membrane 71, Golgi 61, vacuole 53.

Subsystems (reactions, genes):
- Reactions with no subsystem: 1939, 441
- Biosynthesis of secondary metabolites: 587, 231
- Glycerophospholipid metabolism: 568, 35
- Glycerolipid metabolism: 327, 19
- Biosynthesis of antibiotics: 272, 166
- Exchange and demand reactions: 251, 0
- Phosphatidylinositol signaling system: 216, 18
- Inositol phosphate metabolism: 200, 18
- Biosynthesis of amino acids: 135, 95
- Steroid biosynthesis: 113, 22
- Fatty acid metabolism: 101, 17
- Carbon metabolism: 97, 73
- Peroxisome: 91, 16
- Fatty acid degradation: 89, 9
- Purine metabolism: 78, 48
- Biosynthesis of unsaturated fatty acids: 77, 10
- Sphingolipid metabolism: 76, 9
- Gluconeogenesis: 70, 35
- Glycolysis: 70, 35
- Pyrimidine metabolism: 54, 25
- 2-Oxocarboxylic acid metabolism: 52, 27
- Cysteine and methionine metabolism: 49, 32
- Valine, leucine and isoleucine degradation: 48, 12
- Glycine, serine and threonine metabolism: 46, 29
- Pyruvate metabolism: 45, 28
- Fatty acid elongation: 39, 7
- Aminoacyl-tRNA biosynthesis: 36, 35
- Terpenoid backbone biosynthesis: 35, 13
- Tyrosine metabolism: 33, 13
- Arginine and proline metabolism: 32, 16
- Fatty acid biosynthesis: 32, 7
- Phenylalanine, tyrosine and tryptophan biosynthesis: 31, 19
- Alanine, aspartate and glutamate metabolism: 30, 22
- Autophagy - yeast: 30, 8
- MAPK signaling pathway - yeast: 29, 11
- Glyoxylate and dicarboxylate metabolism: 29, 18
- Citrate cycle (TCA cycle): 29, 22
- Nicotinate and nicotinamide metabolism: 26, 21
- One carbon pool by folate: 26, 17
- Endocytosis: 24, 2
- Pantothenate and CoA biosynthesis: 23, 16
- Tryptophan metabolism: 23, 16
- Arginine biosynthesis: 22, 15
- Valine, leucine and isoleucine biosynthesis: 21, 9
- Propanoate metabolism: 21, 17
- Amino sugar and nucleotide sugar metabolism: 21, 20
- Pentose phosphate pathway: 20, 18
- Glutathione metabolism: 20, 17
- Starch and sucrose metabolism: 19, 26
- Histidine metabolism: 19, 10
- Phenylalanine metabolism: 19, 11
- beta-Alanine metabolism: 18, 9
- Fructose and mannose metabolism: 18, 16
- Phosphonate and phosphinate metabolism: 18, 3
- Phagosome: 18, 16
- Lysine biosynthesis: 16, 14
- Mitophagy - yeast: 16, 1
- AGE-RAGE signaling pathway in diabetic complications: 16, 1
- Lysine degradation: 15, 11
- Porphyrin and chlorophyll metabolism: 14, 13
- Pentose and glucuronate interconversions: 14, 10
- Galactose metabolism: 14, 13
- Riboflavin metabolism: 12, 9
- Folate biosynthesis: 12, 8
- Sulfur metabolism: 12, 10
- Oxidative phosphorylation: 11, 23
- Biotin metabolism: 11, 8
- Thiamine metabolism: 11, 7
- Butanoate metabolism: 10, 8
- Ubiquinone and other terpenoid-quinone biosynthesis: 10, 11
- Selenocompound metabolism: 10, 9
- ABC transporters: 10, 2
- Vitamin B6 metabolism: 8, 4
- Autophagy - other: 8, 2
- Glycosylphosphatidylinositol (GPI)-anchor biosynthesis: 6, 8
- Meiosis - yeast: 5, 4
- Synthesis and degradation of ketone bodies: 4, 2
- Longevity regulating pathway - multiple species: 4, 6
- Nitrogen metabolism: 4, 4
- Monobactam biosynthesis: 3, 3
- N-Glycan biosynthesis: 3, 3
- RNA degradation: 3, 3
- Taurine and hypotaurine metabolism: 3, 3
- C5-Branched dibasic acid metabolism: 2, 2
- Atrazine degradation: 2, 1
- Various types of N-glycan biosynthesis: 2, 5
- Other types of O-glycan biosynthesis: 2, 7
- Carbapenem biosynthesis: 2, 2
- Cell cycle - yeast: 1, 1
- Mannose type O-glycan biosynthesis: 1, 3
- Sulfur relay system: 1, 2
- Sesquiterpenoid and triterpenoid biosynthesis: 1, 1

Biomass reaction biomass pseudoreaction: 60 ATP + 60 H2O + lipid + protein + carbohydrate + RNA + DNA + cofactor + ion => 60 ADP + biomass + 60 H+ + 60 phosphate